Pathway figure: Three important components in the regeneration of the cavernous nerve: brain-derived neurotrophic factor, vascular endothelial growth factor and the JAK/STAT signaling pathway
Paper: Three important components in the regeneration of the cavernous nerve: brain-derived neurotrophic factor, vascular endothelial growth factor and the JAK/STAT signaling pathway. Hai-Yang Zhang, et al. Asian J Androl. 2011 Mar;13(2):231-235. PMC3739200, F1
Possible Homo sapiens genes, matched automatically to the figure's text: BDNF, GRB2, RAF1

Caption: The activated TrkB receptor and the VEGF receptor recruit several specific small cytoplasmic signalling G proteins, including SHC, GRB2 and the Ras/Rho family; they are also involved in pathways regulated by MAPK, PI3K and ERK, evoking cellular responses that govern proliferation, migration and other processes. JAK activation occurs at cytokine-mediated receptors and subsequently results in the phosphorylation of STATs. To date, we have no evidence that BDNF and VEGF activate the JAK/STAT pathway by direct binding. Arrows indicate activation; T-shaped arrows indicate inhibition. Akt, serine/threonine protein kinase; BDNF, brain-derived neurotrophic factor; Cks, cytokines; CREB, cAMP response element-binding protein; DAG, diacylglycerol; ERK, extracellular signal-regulated kinase; GRB2, growth factor receptor-bound protein-2; IP3, inositol 1,4,5-trisphosphate; JAK, Janus kinase; MAPK, mitogen-activated protein kinase; MEK, mitogen-activated extracellular signal-regulated kinase; PKC, protein kinase C; PI3K, PI-3 kinase; PLC-γ, phospholipase-Cγ RSK, ribosomal S6 kinase; STAT, signal transducer and activator of transcription; SHC, Src homology domain-containing adaptor protein; TrkB, tyrosine kinase B; VEGF, vascular endothelial growth factor; VEGFR, vascular endothelial growth factor receptor.
